MNXR151849: alpha-tubulin:L-tyrosine ligase (ADP-forming)

Reaction: Detyrosinated alpha-tubulin (MNXM17230) + ATP (MNXM3) + L-tyrosine (MNXM76) = ADP (MNXM40333) + alpha-Tubulin (MNXM739688) + phosphate (MNXM9)
Not balanced or not checked.
Compounds:
- Detyrosinated alpha-tubulin (MNXM17230; keggC:C05234), C4H6N2O3*2, charge 0, SMILES [*][C@H](N)C(=O)N[C@@H]([*])C(=O)O
- ATP (MNXM3; chebi:30616), C10H12N5O13P3, charge -4, SMILES NC1=NC=NC2=C1N=CN2[C@@H]1O[C@H](COP(=O)([O-])OP(=O)([O-])OP(=O)([O-])[O-])[C@@H](O)[C@H]1O
- L-tyrosine (MNXM76; chebi:58315), C9H11NO3, charge 0, SMILES [NH3+][C@@H](CC1=CC=C(O)C=C1)C(=O)[O-]
- ADP (MNXM40333; chebi:456216), C10H12N5O10P2, charge -3, SMILES NC1=NC=NC2=C1N=CN2[C@@H]1O[C@H](COP(=O)([O-])OP(=O)([O-])[O-])[C@@H](O)[C@H]1O
- alpha-Tubulin (MNXM739688; seedM:cpd11859)
- phosphate (MNXM9; chebi:43474), HO4P, charge -2, SMILES [H]OP(=O)([O-])[O-]
EC numbers: 6.3.2.25 (tubulin--tyrosine ligase)

The same reaction in each source database:
- ModelSEED rxn06775 (alpha-tubulin:L-tyrosine ligase (ADP-forming); R04730; alpha-Tubulin-L-tyrosine ligase (ADP-forming)): ATP + L-Tyrosine + Detyrosinated alpha-tubulin = ADP + Phosphate + H+ + alpha-Tubulin
